Curated chemical-gene interactions, Comparative Toxicogenomics Database
Organism: Cavia porcellus

The compound results in decreased activity of protein:
- KCNH2 (PMID 14975710)

Compound: Verapamil (MeSH D014700)
